EC 1.13.11.91: 3-mercaptopropionate dioxygenase (BRENDA)
Reaction: 3-sulfanylpropanoate + O2 = 3-sulfinopropanoate
Class: Oxidoreductases > Acting on single donors with incorporation of molecular oxygen (oxygenases) > With incorporation of two atoms of oxygen
Synonyms: 3-mercaptopropionic acid dioxygenase, 3-sulfanylpropanoate dioxygenase, 3MDO, 3MP dioxygenase, CdoA, H16_B1863, MDO, NP_251292, PA2602
MetaCyc pathways: 3,3'-disulfanediyldipropannoate degradation; 3,3'-thiodipropanoate degradation

Wenning, L.; Stoeveken, N.; Wuebbeler, J.H.; Steinbuechel, A. Substrate and cofactor range differences of two cysteine dioxygenases from Ralstonia eutropha H16 (2015), Appl. Environ. Microbiol., 82, 910-921 .
Organisms: Cupriavidus necator, Cupriavidus necator DSM 428, Cupriavidus necator H16 / ATCC 23440 / NCIB 10442 / S-10-1
Protein: cdo (Q0K029) [Cupriavidus necator, Cupriavidus necator DSM 428]
Substrates and products: 3-mercaptopropanoate + O2 -> 3-sulfinopropanoate [Cupriavidus necator]; L-cysteine + O2 -> 3-sulfinoalanine (reaction of EC 1.13.11.20) [Cupriavidus necator]; 3-mercaptopropanoate is preferred over cysteine. No substrate: cysteamine [Cupriavidus necator, Cupriavidus necator DSM 428, Cupriavidus necator H16 / ATCC 23440 / NCIB 10442 / S-10-1]
Metals and ions: Iron (iron content of 0.38 mol Fe(II) per mol of enzyme) [Cupriavidus necator]
Activators (+): ethylxanthate (0.002 mM, 110% of initial activity, 0.004 mM, 89% of initial activity) [Cupriavidus necator]
Inhibitors (-): EDTA (0.05 mM, 80% of initial activity, 0.1 mM, 61% of initial activity) [Cupriavidus necator]; ethylxanthate (0.002 mM, 110% of initial activity, 0.004 mM, 89% of initial activity) [Cupriavidus necator]; addition of cysteine results in a minor decrease of activity [Cupriavidus necator]
KM: 5.7 mM for 3-Mercaptopropanoate (pH 6.5, 30°C) [Cupriavidus necator]
kcat: 0.82 s-1 for 3-Mercaptopropanoate (pH 6.5, 30°C) [Cupriavidus necator]
kcat/KM: 0.144 mM-1 s-1 for 3-Mercaptopropanoate (pH 6.5, 30°C) [Cupriavidus necator]
Specific activity: 2.2 µmol/min/mg (pH 6.5, 30°C) [Cupriavidus necator]
Subunits: dimer (2 * 22580, calculated from sequence) [Cupriavidus necator]
Molecular weight: 46800 Da (gel filtration) [Cupriavidus necator]
pH optimum: 6.5 [Cupriavidus necator]
pI: 5.8 (calculated from sequence) [Cupriavidus necator]
Cloning: expression in Escherichia coli [Cupriavidus necator]
Names used: CdoA [Cupriavidus necator]; H16_B1863 [Cupriavidus necator]

Driggers, C.M.; Hartman, S.J.; Karplus, P.A. Structures of Arg- and Gln-type bacterial cysteine dioxygenase homologs (2015), Protein Sci., 24, 154-161 .
Organisms: Variovorax paradoxus
Protein: mdo (B9U5L8)
Crystal structure: structural comparison with cysteine dioxygenase homologs that conserve an active site Gln residue, cf. EC 1.13.11.20
Names used: 3MP dioxygenase; MDO

Crowell, J.K.; Sardar, S.; Hossain, M.S.; Foss, F.W.; Pierce, B.S. Non-chemical proton-dependent steps prior to O2-activation limit Azotobacter vinelandii 3-mercaptopropionic acid dioxygenase (MDO) catalysis (2016), Arch. Biochem. Biophys., 604, 86-94 .
Organisms: Azotobacter vinelandii
Substrates and products: 3-mercaptopropanoate + O2 -> 3-sulfinopropanoate
Function: physiological function (the pL-dependent activity of MDO can be rationalized assuming a diprotic enzyme model in which three ionic forms of the enzyme are present [cationic, E(z+1), neutral, Ez, and anionic, E(z-1)]. The activities observed for substrates 3-mercaptopropanoate and cysteine appear to be dominated by electrostatic interactions within the enzymatic active site)

Pierce, B.S.; Subedi, B.P.; Sardar, S.; Crowell, J.K. The ''Gln-Type'' thiol dioxygenase from Azotobacter vinelandii is a 3-mercaptopropionic acid dioxygenase (2015), Biochemistry, 54, 7477-7490 .
Organisms: Azotobacter vinelandii
Substrates and products: 3-mercaptopropanoate + O2 -> 3-sulfinopropanoate; L-cysteine + O2 -> 3-sulfinoalanine (reaction of EC 1.13.11.20); enzyme exhibits a specificity for 3-mercaptopropanoate nearly 2 orders of magnitude greater than those for cysteine
Metals and ions: Iron (iron content is 0.8 mol of iron per mol of MDO. Addition of NO to 3-mercaptopropanoate-bound enzyme quantitatively yields an iron-nitrosyl species with EPR features consistent with a mononuclear (FeNO)7 site)
KM: 0.013 mM for 3-Mercaptopropanoate (pH 8.0, 25°C)
kcat: 0.94 s-1 for 3-Mercaptopropanoate (pH 8.0, 25°C)
kcat/KM: 72 mM-1 s-1 for 3-Mercaptopropanoate (pH 8.0, 25°C)
Subunits: x * 22696, calculated from sequence, x * 23000, SDS-PAGE
pH optimum: 8

Fellner, M.; Aloi, S.; Tchesnokov, E.P.; Wilbanks, S.M.; Jameson, G.N. Substrate and pH-dependent kinetic profile of 3-mercaptopropionate dioxygenase from Pseudomonas aeruginosa (2016), Biochemistry, 55, 1362-1371 .
Organisms: Pseudomonas aeruginosa, Pseudomonas aeruginosa DSM 22644
Protein: PA2602 (Q9I0N5) [Pseudomonas aeruginosa, Pseudomonas aeruginosa DSM 22644]
Substrates and products: 3-mercaptopropanoate + O2 -> 3-sulfinopropanoate [Pseudomonas aeruginosa, Pseudomonas aeruginosa DSM 22644]; L-cysteine + O2 -> 3-sulfinoalanine (reaction of EC 1.13.11.20) [Pseudomonas aeruginosa, Pseudomonas aeruginosa DSM 22644]
KM: 0.5 mM for 3-Mercaptopropanoate (wild-type, PIPES buffer pH 7.0, 37°C) [Pseudomonas aeruginosa]; 0.6 mM for 3-Mercaptopropanoate (wild-type, TRIS buffer pH 7.5, 37°C) [Pseudomonas aeruginosa]; 0.7 mM for 3-Mercaptopropanoate (wild-type, TRIS buffer pH 8.0, 37°C) [Pseudomonas aeruginosa]; 0.8 mM for 3-Mercaptopropanoate (wild-type, PIPES buffer pH 7.5, 37°C) [Pseudomonas aeruginosa]; 0.9 mM for 3-Mercaptopropanoate (mutant G95C, PIPES buffer pH 6.5, 37°C) [Pseudomonas aeruginosa]; 0.9 mM for 3-Mercaptopropanoate (wild-type, PIPES buffer pH 6.1, 37°C) [Pseudomonas aeruginosa]; 1 mM for 3-Mercaptopropanoate (wild-type, PIPES buffer pH 6.5, 37°C) [Pseudomonas aeruginosa]; 1.4 mM for 3-Mercaptopropanoate (wild-type, TRIS buffer pH 8.5, 37°C) [Pseudomonas aeruginosa]; 4 mM for 3-Mercaptopropanoate (wild-type, acetate buffer pH 4.7, 37°C) [Pseudomonas aeruginosa]; 5 mM for 3-Mercaptopropanoate (wild-type, acetate buffer pH 5.5, 37°C) [Pseudomonas aeruginosa]
kcat: 0.007 s-1 for 3-Mercaptopropanoate (mutant G95C, PIPES buffer pH 6.5, 37°C) [Pseudomonas aeruginosa]; 0.03 s-1 for 3-Mercaptopropanoate (wild-type, TRIS buffer pH 8.5, 37°C) [Pseudomonas aeruginosa]; 0.05 s-1 for 3-Mercaptopropanoate (wild-type, TRIS buffer pH 8.0, 37°C) [Pseudomonas aeruginosa]; 0.1 s-1 for 3-Mercaptopropanoate (wild-type, PIPES buffer pH 7.5, 37°C) [Pseudomonas aeruginosa]; 0.1 s-1 for 3-Mercaptopropanoate (wild-type, TRIS buffer pH 7.5, 37°C) [Pseudomonas aeruginosa]; 0.11 s-1 for 3-Mercaptopropanoate (wild-type, acetate buffer pH 4.7, 37°C) [Pseudomonas aeruginosa]; 0.13 s-1 for 3-Mercaptopropanoate (wild-type, PIPES buffer pH 7.0, 37°C) [Pseudomonas aeruginosa]; 0.19 s-1 for 3-Mercaptopropanoate (wild-type, PIPES buffer pH 6.5, 37°C) [Pseudomonas aeruginosa]; 0.22 s-1 for 3-Mercaptopropanoate (wild-type, acetate buffer pH 5.5, 37°C) [Pseudomonas aeruginosa]; 0.23 s-1 for 3-Mercaptopropanoate (wild-type, PIPES buffer pH 6.1, 37°C) [Pseudomonas aeruginosa]
kcat/KM: 0.03 mM-1 s-1 for 3-Mercaptopropanoate (wild-type, acetate buffer pH 4.7, 37°C) [Pseudomonas aeruginosa]; 0.05 mM-1 s-1 for 3-Mercaptopropanoate (wild-type, acetate buffer pH 5.5, 37°C) [Pseudomonas aeruginosa]; 0.12 mM-1 s-1 for 3-Mercaptopropanoate (wild-type, PIPES buffer pH 7.5, 37°C) [Pseudomonas aeruginosa]; 0.18 mM-1 s-1 for 3-Mercaptopropanoate (wild-type, TRIS buffer pH 7.5, 37°C) [Pseudomonas aeruginosa]; 0.18 mM-1 s-1 for 3-Mercaptopropanoate (wild-type, TRIS buffer pH 8.5, 37°C) [Pseudomonas aeruginosa]; 0.2 mM-1 s-1 for 3-Mercaptopropanoate (wild-type, PIPES buffer pH 6.5, 37°C) [Pseudomonas aeruginosa]; 0.26 mM-1 s-1 for 3-Mercaptopropanoate (wild-type, PIPES buffer pH 6.1, 37°C) [Pseudomonas aeruginosa]; 0.27 mM-1 s-1 for 3-Mercaptopropanoate (wild-type, PIPES buffer pH 7.0, 37°C) [Pseudomonas aeruginosa]; 0.7 mM-1 s-1 for 3-Mercaptopropanoate (wild-type, TRIS buffer pH 8.0, 37°C) [Pseudomonas aeruginosa]
Function: physiological function (the monoprotonated ES complexes with 3-mercaptopropionic acid and cysteine have different pKs. At higher pH, kcat decreases sigmoidally with a similar pK regardless of substrate. Loss of reactivity at high pH is attributed to deprotonation of tyrosine 159 and its influence on dioxygen binding. A mechanism model shows deprotonation of tyrosine 159 both blocks oxygen binding and concomitantly promotes cystine formation) [Pseudomonas aeruginosa]
Variants: G95C (variant is able to form a cysteine-tyrosine crosslink homologous to that found in mammalian cysteine dioxygenases. Activity of this variant is severely impaired) [Pseudomonas aeruginosa]
pH optimum: the monoprotonated ES complexes with 3-mercaptopropionic acid and cysteine have different pKs. At higher pH, kcat decreases sigmoidally with a similar pK regardless of substrate. Loss of reactivity at high pH is attributed to deprotonation of tyrosine 159 and its influence on dioxygen binding [Pseudomonas aeruginosa]
Crystal structure: structure of variant G95C [Pseudomonas aeruginosa]
Names used: NP_251292 [Pseudomonas aeruginosa]

Aloi, S.; Davies, C.G.; Karplus, P.A.; Wilbanks, S.M.; Jameson, G.N.L. Substrate specificity in thiol dioxygenases (2019), Biochemistry, 58, 2398-2407 .
Organisms: Cupriavidus necator, Cupriavidus necator JMP 134, Pseudomonas aeruginosa, Pseudomonas aeruginosa DSM 22644
Protein: PA2602 (Q9I0N5) (cf. EC 1.13.11.91) [Cupriavidus necator, Cupriavidus necator JMP 134, Pseudomonas aeruginosa, Pseudomonas aeruginosa DSM 22644]
Substrates and products: (2R)-2-sulfanylbutanedioic acid + O2 -> ? (i.e. (R)-mercaptosuccinate, no substrate for wild-type, but mutant Q62R) [Pseudomonas aeruginosa, Pseudomonas aeruginosa DSM 22644]; 3-mercaptopropanoate + O2 -> 3-sulfinopropanoate [Pseudomonas aeruginosa, Cupriavidus necator, Pseudomonas aeruginosa DSM 22644, Cupriavidus necator JMP 134]; L-cysteine + O2 -> 3-sulfinoalanine (plus some cysteine sulfinic acid, reaction of EC 1.13.11.20) [Pseudomonas aeruginosa, Pseudomonas aeruginosa DSM 22644]; enzyme shows only minor cysteine dioxygenase activity [Cupriavidus necator, Cupriavidus necator JMP 134]
KM: 0.5 mM for (2R)-2-sulfanylbutanedioic acid (mutant Q62R, pH not specified in the publication, temperature not specified in the publication) [Pseudomonas aeruginosa]; 0.7 mM for 3-Mercaptopropanoate (pH not specified in the publication, temperature not specified in the publication) [Cupriavidus necator]; 0.8 mM for 3-Mercaptopropanoate (wild-type, pH not specified in the publication, temperature not specified in the publication) [Pseudomonas aeruginosa]; 0.9 mM for 3-Mercaptopropanoate (mutant Q62R, pH not specified in the publication, temperature not specified in the publication) [Pseudomonas aeruginosa]
kcat: 0.02 s-1 for (2R)-2-sulfanylbutanedioic acid (mutant Q62R, pH not specified in the publication, temperature not specified in the publication) [Pseudomonas aeruginosa]; 0.28 s-1 for 3-Mercaptopropanoate (wild-type, pH not specified in the publication, temperature not specified in the publication) [Pseudomonas aeruginosa]; 0.35 s-1 for 3-Mercaptopropanoate (pH not specified in the publication, temperature not specified in the publication) [Cupriavidus necator]; 0.67 s-1 for 3-Mercaptopropanoate (mutant Q62R, pH not specified in the publication, temperature not specified in the publication) [Pseudomonas aeruginosa]
kcat/KM: 0.04 mM-1 s-1 for (2R)-2-sulfanylbutanedioic acid (mutant Q62R, pH not specified in the publication, temperature not specified in the publication) [Pseudomonas aeruginosa]; 0.35 mM-1 s-1 for 3-Mercaptopropanoate (wild-type, pH not specified in the publication, temperature not specified in the publication) [Pseudomonas aeruginosa]; 0.5 mM-1 s-1 for 3-Mercaptopropanoate (pH not specified in the publication, temperature not specified in the publication) [Cupriavidus necator]; 0.74 mM-1 s-1 for 3-Mercaptopropanoate (mutant Q62R, pH not specified in the publication, temperature not specified in the publication) [Pseudomonas aeruginosa]
Variants: Q62R (variant retains both 3-mercaptopropanoate and cysteine dioxygenase activity) [Pseudomonas aeruginosa]; R168A (variant does not fold properly) [Pseudomonas aeruginosa]; R168C (variant does not fold properly) [Pseudomonas aeruginosa]

Sardar, S.; Weitz, A.; Hendrich, M.P.; Pierce, B.S. Outer-sphere tyrosine 159 within the 3-mercaptopropionic acid dioxygenase S-H-Y motif gates substrate-coordination denticity at the non-heme iron active site (2019), Biochemistry, 58, 5135-5150 .
Organisms: Azotobacter vinelandii
Substrates and products: 3-mercaptopropanoate + O2 -> 3-sulfinopropanoate
KM: 0.009 mM for 3-Mercaptopropanoate (mutant Y159F, 37°C, pH not specified in the publication); 0.012 mM for 3-Mercaptopropanoate (mutant H157N, 37°C, pH not specified in the publication); 0.013 mM for 3-Mercaptopropanoate (wild-type, 20°C, pH not specified in the publication)
kcat: 0.081 s-1 for 3-Mercaptopropanoate (mutant Y159F, 37°C, pH not specified in the publication); 0.092 s-1 for 3-Mercaptopropanoate (mutant H157N, 37°C, pH not specified in the publication); 0.45 s-1 for 3-Mercaptopropanoate (wild-type, 20°C, pH not specified in the publication)
kcat/KM: 7.8 mM-1 s-1 for 3-Mercaptopropanoate (mutant H157N, 37°C, pH not specified in the publication); 9 mM-1 s-1 for 3-Mercaptopropanoate (mutant Y159F, 37°C, pH not specified in the publication); 27 mM-1 s-1 for 3-Mercaptopropanoate (wild-type, 20°C, pH not specified in the publication)
Function: physiological function (a network of hydrogen bonds connects residues H157-Y159 and Fe-bound ligands within the enzymatic Fe site. The hydroxyl group of Y159 hydrogen bonds to Fe-bound NO and, by extension, Fe-bound oxygen during native catalysis. This interaction alters both the NO binding affinity and rhombicity of the 3-mercaptopropanoate-bound iron-nitrosyl site)
Variants: H157N (over 3fold reduction in kcat/Km value); Y159F (3fold reduction in kcat/Km value. Fe coordination of cysteine is switched from thiolate only to bidentate (thiolate/amine) for the variant)

Bruland, N.; Wuebbeler, J.H.; Steinbuechel, A. 3-Mercaptopropionate dioxygenase, a cysteine dioxygenase homologue, catalyzes the initial step of 3-mercaptopropionate catabolism in the 3,3-thiodipropionic acid-degrading bacterium variovorax paradoxus (2009), J. Biol. Chem., 284, 660-672 .
Organisms: Variovorax paradoxus
Protein: mdo (B9U5L8)
Substrates and products: 3-mercaptopropionate + O2 -> 3-sulfinopropionate; no substrates: cysteine and cysteamine
Function: physiological function (mutants are impaired in growth on 3,3-thiodipropionic acid)
Names used: 3MP dioxygenase; MDO

Tchesnokov, E.P.; Fellner, M.; Siakkou, E.; Kleffmann, T.; Martin, L.W.; Aloi, S.; Lamont, I.L.; Wilbanks, S.M.; Jameson, G.N. The cysteine dioxygenase homologue from Pseudomonas aeruginosa is a 3-mercaptopropionate dioxygenase (2015), J. Biol. Chem., 290, 24424-24437 .
Organisms: Pseudomonas aeruginosa, Pseudomonas aeruginosa DSM 22644
Protein: PA2602 (Q9I0N5) [Pseudomonas aeruginosa, Pseudomonas aeruginosa DSM 22644]
Natural substrates and products: 3-mercaptopropanoate + O2 -> 3-sulfinopropanoate [Pseudomonas aeruginosa]
Substrates and products: L-cysteine + O2 -> 3-sulfinoalanine (reaction of EC 1.13.11.20) [Pseudomonas aeruginosa, Pseudomonas aeruginosa DSM 22644]; recombinant 3MDO is able to oxidize both cysteine and 3-mercaptopropionic acid in vitro, with a marked preference for 3-mercaptopropionic acid. Substrate binding to the ferrous iron is through the thiol but each substrate may adopt different coordination geometries [Pseudomonas aeruginosa, Pseudomonas aeruginosa DSM 22644]
Metals and ions: Iron (active site iron is coordinated by 3 histidines and 3 water molecules) [Pseudomonas aeruginosa]
KM: 1 mM for 3-Mercaptopropanoate (pH 7.5, 37°C) [Pseudomonas aeruginosa]
kcat: 0.11 s-1 for 3-Mercaptopropanoate (pH 7.5, 37°C) [Pseudomonas aeruginosa]
kcat/KM: 110 mM-1 s-1 for 3-Mercaptopropanoate (pH 7.5, 37°C) [Pseudomonas aeruginosa]
Expression: low expression under standard growth conditions [Pseudomonas aeruginosa]
Post-translational modification: no modification (no posttranslational modification observed) [Pseudomonas aeruginosa]
Subunits: x * 23746, calculated from sequence [Pseudomonas aeruginosa]
Crystal structure: comparison with mammalian cysteine dioxygenase. The overall active site geometry is conserved but the different substrate specificity may be related to replacement of an arginine by a glutamine in the active site [Pseudomonas aeruginosa]
Cloning: expression in Escherichia coli [Pseudomonas aeruginosa]
Names used: 3MDO [Pseudomonas aeruginosa]; PA2602 [Pseudomonas aeruginosa]

Yeh, C.G.; Pierides, C.; Jameson, G.N.L.; de Visser, S.P. Structure and functional differences of cysteine and 3-mercaptopropionate dioxygenases A computational study (2021), Chemistry, 27, 13793-13806 .
Organisms: Pseudomonas aeruginosa, Pseudomonas aeruginosa DSM 22644
Protein: PA2602 (Q9I0N5) [Pseudomonas aeruginosa, Pseudomonas aeruginosa DSM 22644]
Function: metabolism (active-site cluster models and comparison of CDO, EC 1.13.11.20, and 3-mercaptopropionate dioxygenase MDO. The enzymes have different iron(III)-superoxo-bound structures due to differences in ligand coordination. The differences in the second-coordination sphere and particularly the position of a positively charged Arg residue result in changes in substrate positioning, mobility and enzymatic turnover. For both enzymes, the second oxygen atom transfer has the highest barriers with magnitudes of 14.2 and 15.8 kcal/mol, respectively. Both enzymes have an open-shell singlet-spin iron(III)-superoxo reactant with the substrate bound as a bidentate ligand in the equatorial plane, in MDO the quintet spin state is within 1 kcal/mol. MDO binds the substrate through two anionic bonds of the substrate carboxylate and thiolate groups, and a strong hydrogen-bonding interaction of a Tyr residue towards the superoxo group in MDO is found) [Pseudomonas aeruginosa]
Names used: PA2602 [Pseudomonas aeruginosa]